# 1-deoxypentalenic acid,2-oxoglutarate:oxygen oxidoreductase
KEGG reaction R10157

Equation
1-Deoxypentalenate + 2-Oxoglutarate + Oxygen <=> 1-Deoxy-11beta-hydroxypentalenate + Succinate + CO2

Compounds
- Oxygen (C00007, O2)
- CO2 (C00011, CO2)
- 2-Oxoglutarate (C00026, C5H6O5)
- Succinate (C00042, C4H6O4)
- 1-Deoxy-11beta-hydroxypentalenate (C20403, C15H22O3)
- 1-Deoxypentalenate (C20404, C15H22O2)

Substrate-product pairs
- 1-Deoxy-11beta-hydroxypentalenate / 1-Deoxypentalenate (RC00661)

Pathways
- Biosynthesis of various antibiotics (map00998)
- Metabolic pathways (map01100)
- Biosynthesis of secondary metabolites (map01110)

Modules
- Pentalenolactone biosynthesis, farnesyl-PP => pentalenolactone (M00819)

Enzymes
- 1-deoxypentalenic acid 11beta-hydroxylase (EC 1.14.11.35)

Orthologs
- 1-deoxypentalenic acid 11beta-hydroxylase (pntH, ptlH, K18056)

Cross-references
- RHEA: 34622
